Pathway: 5-methoxycarbonylmethyl-2-thiouridine-tRNA biosynthesis
Organism: Aspergillus nidulans (strain FGSC A4 / ATCC 38163 / CBS 112.46 / NRRL 194 / M139) (Emericella nidulans)

Class: tRNA modification

Member: Cytoplasmic tRNA 2-thiolation protein 2, gene ncs2, UniProt Q5BHB8
  Location: Cytoplasm
  Function: Plays a central role in 2-thiolation of mcm(5)S(2)U at tRNA wobble positions of tRNA(Lys), tRNA(Glu) and tRNA(Gln). May act by forming a heterodimer with ncs6 that ligates sulfur from thiocarboxylated urm1 onto the uridine of tRNAs at wobble position. Prior mcm(5) tRNA modification by the elongator complex is required for 2-thiolation. May also be involved in protein urmylation.
  Evidence for the pathway: by sequence model
Member: Adenylyltransferase and sulfurtransferase uba4, gene uba4, UniProt O59954, EC 2.7.7.80, 2.8.1.11
  [molybdopterin-synthase sulfur-carrier protein]-C-terminal Gly-Gly + ATP + H(+) = [molybdopterin-synthase sulfur-carrier protein]-C-terminal Gly-Gly-AMP + diphosphate [RHEA:43616]
  [molybdopterin-synthase sulfur-carrier protein]-C-terminal Gly-Gly-AMP + S-sulfanyl-L-cysteinyl-[cysteine desulfurase] + AH2 = [molybdopterin-synthase sulfur-carrier protein]-C-terminal-Gly-aminoethanethioate + L-cysteinyl-[cysteine desulfurase] + A + AMP + 2 H(+) [RHEA:48612]
  Cofactors: Zn(2+)
  Location: Cytoplasm, cytosol
  Function: Plays a central role in 2-thiolation of mcm(5)S(2)U at tRNA wobble positions of cytosolic tRNA(Lys), tRNA(Glu) and tRNA(Gln) (By similarity). Also essential during biosynthesis of the molybdenum cofactor (PubMed:9614089). Acts by mediating the C-terminal thiocarboxylation of sulfur carriers urm1 and mocs2a (By similarity). Its N-terminus first activates urm1 and mocs2a as acyl-adenylates (-COAMP), then the persulfide sulfur on the catalytic cysteine is transferred to urm1 and mocs2a to form thiocarboxylation (-COSH) of their C-terminus. The reaction probably involves hydrogen sulfide that is generated from the persulfide intermediate and that acts as a nucleophile towards urm1 and mocs2a. Subsequently, a transient disulfide bond is formed. Does not use thiosulfate as sulfur donor; nfs1 probably acting as a sulfur donor for thiocarboxylation reactions (By similarity).
  Evidence for the pathway: by sequence model
